A compound

[Properties]
- Formula: C11H14N2
- Exact mass: 174.1157
- Mol weight: 174.24

[Reactions]
- 2 S-Adenosyl-L-methionine + 3-(Aminomethyl)indole <=> 2 S-Adenosyl-L-homocysteine + this compound (R11697, EC 2.1.1.340)
- S-Adenosyl-L-methionine + (1H-Indol-3-yl)-N-methylmethanamine <=> S-Adenosyl-L-homocysteine + this compound (R11699, EC 2.1.1.340)

[Pathways]
- Biosynthesis of various plant secondary metabolites (map00999)
- Biosynthesis of secondary metabolites (map01110)

[Classification]
- Phytochemical compounds > Alkaloids > Alkaloids derived from tryptophan and anthranilic acid > Indole alkaloids
- Secondary metabolites in pathway maps [br08011.html] > Biosynthetic pathways and modules of secondary metabolites

Name of this compound: Gramine
KEGG compound C08304
Also called: (1H-Indol-3-ylmethyl)dimethylamine; (1H-Indol-3-yl)-N,N-dimethylmethanamine

[Cross-references]
- CAS: 87-52-5
- PubChem: 10502
- KNApSAcK: C00001411
- NIKKAJI: J10.618F
